Agfg1 (MGI:MGI:1333754)
Organism: Mus musculus
Type: Gene Ontology causal activity model

Annotated activities:
- Agfg1 acts causally upstream of or within intermediate filament organization [mutant phenotype: PMID 14724135]
- Agfg1 acts causally upstream of or within spermatid nucleus differentiation (occurs in spermatid) [mutant phenotype: PMID 16765935]
- Agfg1 acts causally upstream of or within acrosome assembly [mutant phenotype: PMID 14724135]
Other statements:
- Agfg1 (located in cell projection (part of oligodendrocyte)) [direct assay: PMID 16421295]
- Agfg1 (located in cytoplasmic vesicle (part of spermatid)) [direct assay: PMID 11711676]
- Agfg1 (located in neuronal cell body (part of oligodendrocyte)) [direct assay: PMID 16421295]